Pathway: 4-amino-4-deoxy-alpha-L-arabinose undecaprenyl phosphate biosynthesis
Organism: Shigella boydii serotype 18 (strain CDC 3083-94 / BS512)

Class: Glycolipid biosynthesis

Sub-pathway: 4-amino-4-deoxy-alpha-L-arabinose undecaprenyl phosphate from UDP-4-deoxy-4-formamido-beta-L-arabinose and undecaprenyl phosphate
Step 2 of 2: Probable 4-deoxy-4-formamido-L-arabinose-phosphoundecaprenol deformylase ArnD, gene arnD (SbBS512_E2632), UniProt B2TW39, EC 3.5.1.n3
  4-deoxy-4-formamido-alpha-L-arabinopyranosyl di-trans,octa-cis-undecaprenyl phosphate + H2O = 4-amino-4-deoxy-alpha-L-arabinopyranosyl di-trans,octa-cis-undecaprenyl phosphate + formate [RHEA:27734]
  Evidence for the pathway: by sequence model
